Polypeptide chain elongation in Coccidioides immitis (strain RS) (Valley fever fungus)

Class: Protein biosynthesis

Member: Elongation factor G, mitochondrial, gene MEF1, UniProt Q1DLM0
  Location: Mitochondrion
  Function: Mitochondrial GTPase that catalyzes the GTP-dependent ribosomal translocation step during translation elongation. During this step, the ribosome changes from the pre-translocational (PRE) to the post-translocational (POST) state as the newly formed A-site-bound peptidyl-tRNA and P-site-bound deacylated tRNA move to the P and E sites, respectively. Catalyzes the coordinated movement of the two tRNA molecules, the mRNA and conformational changes in the ribosome.
  Evidence for the pathway: by sequence model
